Cystine
Homo sapiens, Comparative Toxicogenomics Database, MeSH D003553

Interactions in context:
- KYAT1 protein results in increased amination of Cystine (PMID 22093698)
- [SLC3A1 protein co-treated with SLC7A9 protein] results in increased uptake of Cystine (PMID 14978168)
- SLC3A1 protein results in increased uptake of Cystine (PMID 18845132)
- [Bilirubin results in increased activity of [SLC7A11 protein co-treated with SLC3A2 protein]] which results in increased uptake of Cystine (PMID 22216172)
- [[Bilirubin results in increased activity of [SLC7A11 protein co-treated with SLC3A2 protein]] which results in increased uptake of Cystine] which results in increased abundance of Glutathione (PMID 22216172)
- [[[Bilirubin results in increased activity of [SLC7A11 protein co-treated with SLC3A2 protein]] which results in increased uptake of Cystine] which results in increased abundance of Glutathione] which results in decreased susceptibility to Hydrogen Peroxide (PMID 22216172)

Effects on cell and tissue processes:
- [Ribavirin affects amino acid metabolic process] which results in decreased abundance of Cystine, in Lung, Cell Line, Tumor (PMID 36529159)
- [sodium arsenite affects amino acid metabolic process] which results in decreased abundance of Cystine, in Hep G2 Cells (PMID 38734222)
- Acetylcysteine inhibits the reaction [Cystine deficiency results in decreased cellular metabolic process], in Kidney Tubules, Proximal, Epithelial Cells, Cell Line, Transformed (PMID 34785303)
- Cysteine inhibits the reaction [Cystine deficiency results in decreased cellular metabolic process], in Kidney Tubules, Proximal, Epithelial Cells, Cell Line, Transformed (PMID 34785303)
- Cystine deficiency results in decreased cellular metabolic process, in Kidney Tubules, Proximal, Epithelial Cells, Cell Line, Transformed (PMID 34785303)
- [Fluorouracil affects cysteine metabolic process] which results in increased abundance of Cystine, in Colon, Organoids (PMID 34151400)
- [Fluorouracil affects cysteine metabolic process] which results in increased abundance of Cystine, in Intestine, Small, Organoids (PMID 34151400)
- [Celecoxib results in increased dicarboxylic acid transport] which results in increased uptake of Cystine, in Bronchi, Neuroendocrine Cells, Cell Line, Tumor (PMID 33785417)
- [4-(2-(5,6,7,8-tetrahydro-5,5,8,8-tetramethyl-2-naphthalenyl)-1-propenyl)benzoic acid results in decreased L-cystine transport] which results in decreased import of Cystine, in Induced Pluripotent Stem Cells, Cells, Cultured (PMID 28746836)
- [[4-(2-(5,6,7,8-tetrahydro-5,5,8,8-tetramethyl-2-naphthalenyl)-1-propenyl)benzoic acid results in decreased L-cystine transport] which results in decreased import of Cystine] which results in increased abundance of Cystine, in Induced Pluripotent Stem Cells, Extracellular Fluid (PMID 28746836)
- [Acitretin results in decreased L-cystine transport] which results in decreased import of Cystine, in Induced Pluripotent Stem Cells, Cells, Cultured (PMID 28746836)
- [[Acitretin results in decreased L-cystine transport] which results in decreased import of Cystine] which results in increased abundance of Cystine, in Induced Pluripotent Stem Cells, Extracellular Fluid (PMID 28746836)
- [Alitretinoin results in decreased L-cystine transport] which results in decreased import of Cystine, in Induced Pluripotent Stem Cells, Cells, Cultured (PMID 28746836)
- [[Alitretinoin results in decreased L-cystine transport] which results in decreased import of Cystine] which results in increased abundance of Cystine, in Induced Pluripotent Stem Cells, Extracellular Fluid (PMID 28746836)
- dorsomorphin inhibits the reaction [[Patulin affects L-cystine transport] which results in decreased import of Cystine], in Kidney Tubules, Proximal, Cell Line, Transformed (PMID 35772596)
- dorsomorphin inhibits the reaction [[Patulin affects L-cystine transport] which results in decreased import of Cystine], in HEK293 Cells (PMID 35772596)
- [Etretinate results in decreased L-cystine transport] which results in decreased import of Cystine, in Induced Pluripotent Stem Cells, Cells, Cultured (PMID 28746836)
- [[Etretinate results in decreased L-cystine transport] which results in decreased import of Cystine] which results in increased abundance of Cystine, in Induced Pluripotent Stem Cells, Extracellular Fluid (PMID 28746836)
- [Isotretinoin results in decreased L-cystine transport] which results in decreased import of Cystine, in Induced Pluripotent Stem Cells, Cells, Cultured (PMID 28746836)
- [[Isotretinoin results in decreased L-cystine transport] which results in decreased import of Cystine] which results in increased abundance of Cystine, in Induced Pluripotent Stem Cells, Extracellular Fluid (PMID 28746836)
- [Patulin affects L-cystine transport] which results in decreased import of Cystine, in HEK293 Cells (PMID 35772596)
- [Patulin affects L-cystine transport] which results in decreased import of Cystine, in Kidney Tubules, Proximal, Cell Line, Transformed (PMID 35772596)
- Ro 41-5253 inhibits the reaction [[4-(2-(5,6,7,8-tetrahydro-5,5,8,8-tetramethyl-2-naphthalenyl)-1-propenyl)benzoic acid results in decreased L-cystine transport] which results in decreased import of Cystine], in Induced Pluripotent Stem Cells, Cells, Cultured (PMID 28746836)
- Ro 41-5253 inhibits the reaction [[[4-(2-(5,6,7,8-tetrahydro-5,5,8,8-tetramethyl-2-naphthalenyl)-1-propenyl)benzoic acid results in decreased L-cystine transport] which results in decreased import of Cystine] which results in increased abundance of Cystine], in Induced Pluripotent Stem Cells, Extracellular Fluid (PMID 28746836)
- Ro 41-5253 inhibits the reaction [[Acitretin results in decreased L-cystine transport] which results in decreased import of Cystine], in Induced Pluripotent Stem Cells, Cells, Cultured (PMID 28746836)
- Ro 41-5253 inhibits the reaction [[[Acitretin results in decreased L-cystine transport] which results in decreased import of Cystine] which results in increased abundance of Cystine], in Induced Pluripotent Stem Cells, Extracellular Fluid (PMID 28746836)
- Ro 41-5253 inhibits the reaction [[Alitretinoin results in decreased L-cystine transport] which results in decreased import of Cystine], in Induced Pluripotent Stem Cells, Cells, Cultured (PMID 28746836)
- Ro 41-5253 inhibits the reaction [[[Alitretinoin results in decreased L-cystine transport] which results in decreased import of Cystine] which results in increased abundance of Cystine], in Induced Pluripotent Stem Cells, Extracellular Fluid (PMID 28746836)
- Ro 41-5253 inhibits the reaction [[Isotretinoin results in decreased L-cystine transport] which results in decreased import of Cystine], in Induced Pluripotent Stem Cells, Cells, Cultured (PMID 28746836)
- Ro 41-5253 inhibits the reaction [[[Isotretinoin results in decreased L-cystine transport] which results in decreased import of Cystine] which results in increased abundance of Cystine], in Induced Pluripotent Stem Cells, Extracellular Fluid (PMID 28746836)
- Ro 41-5253 inhibits the reaction [[Tretinoin results in decreased L-cystine transport] which results in decreased import of Cystine], in Induced Pluripotent Stem Cells, Cells, Cultured (PMID 28746836)
- Ro 41-5253 inhibits the reaction [[[Tretinoin results in decreased L-cystine transport] which results in decreased import of Cystine] which results in increased abundance of Cystine], in Induced Pluripotent Stem Cells, Extracellular Fluid (PMID 28746836)
- [Tretinoin results in decreased L-cystine transport] which results in decreased import of Cystine, in Induced Pluripotent Stem Cells, Cells, Cultured (PMID 28746836)
- [[Tretinoin results in decreased L-cystine transport] which results in decreased import of Cystine] which results in increased abundance of Cystine, in Induced Pluripotent Stem Cells, Extracellular Fluid (PMID 28746836)
- [Vitamin A results in decreased L-cystine transport] which results in decreased import of Cystine, in Induced Pluripotent Stem Cells, Cells, Cultured (PMID 28746836)
- [[Vitamin A results in decreased L-cystine transport] which results in decreased import of Cystine] which results in increased abundance of Cystine, in Induced Pluripotent Stem Cells, Extracellular Fluid (PMID 28746836)
- [bisphenol F affects metabolic process] which affects the abundance of Cystine, in Colon (PMID 34774955)
- [Cantharidin affects regulation of cellular metabolic process] which results in decreased abundance of Cystine, in Hepatocytes, Cell Line (PMID 32726682)
- Cystine inhibits the reaction [selenodiglutathione results in increased selenium compound metabolic process], in MCF-7 Cells (PMID 28070112)
- Cystine inhibits the reaction [[selenodiglutathione results in increased selenium compound metabolic process] which results in increased import of Selenium], in MCF-7 Cells (PMID 28070112)
